TRNA modification in Francisella tularensis subsp. tularensis (strain FSC 198)

Class: tRNA modification

Member: tRNA-cytidine(32) 2-sulfurtransferase 1, gene ttcA1 (FTF1042), UniProt Q14HG9, EC 2.8.1.-
  cytidine(32) in tRNA + S-sulfanyl-L-cysteinyl-[cysteine desulfurase] + AH2 + ATP => 2-thiocytidine(32) in tRNA + L-cysteinyl-[cysteine desulfurase] + A + AMP + diphosphate + H(+) [RHEA:57048]
  Cofactors: Mg(2+), [4Fe-4S] cluster
  Location: Cytoplasm
  Evidence for the pathway: by sequence model
Member: tRNA-cytidine(32) 2-sulfurtransferase 2, gene ttcA2 (FTF1187), UniProt Q14H45, EC 2.8.1.-
  cytidine(32) in tRNA + S-sulfanyl-L-cysteinyl-[cysteine desulfurase] + AH2 + ATP => 2-thiocytidine(32) in tRNA + L-cysteinyl-[cysteine desulfurase] + A + AMP + diphosphate + H(+) [RHEA:57048]
  Cofactors: Mg(2+), [4Fe-4S] cluster
  Location: Cytoplasm
  Function: Catalyzes the ATP-dependent 2-thiolation of cytidine in position 32 of tRNA, to form 2-thiocytidine (s(2)C32). The sulfur atoms are provided by the cysteine/cysteine desulfurase (IscS) system.
  Evidence for the pathway: by sequence model
